Pathway figure: Predicted fatty acid and TAG biosynthetic pathways in P
Paper: Identification of hydroxy fatty acid and triacylglycerol metabolism-related genes in lesquerella through seed transcriptome analysis. Hyun Uk Kim, et al. BMC Genomics. 2015;16(1):230. PMC4381405, F3
Text mining of the figure suggests these Homo sapiens genes: ACP1, DGAT2

Caption: Predicted fatty acid and TAG biosynthetic pathways in P. fendleri seeds. Numbers after the gene are the numbers of isotigs for the corresponding genes in the 454 analysis of the seed cDNA library. The dashed arrows in the plastid fatty acid biosynthetic pathway indicate one or more cycles of acyl-chain elongation that is initiated by 3-ketoacyl-ACP synthase (KAS) I or II. The yellow circle delineates reactions in acyl-CoA pools. The bright green rectangle delineates reactions involving desaturation or hydroxylation of PC. The acyl-CoA dependent Kennedy pathway is indicated with red arrows. PC-mediated TAG synthesis pathways are indicated with green (via PDAT), blue (via PDCT) and orange (via LPCAT) arrows. Abbreviations: BCCP, biotin carboxyl carrier protein subunit of acetyl-CoA carboxylase; BC, biotin carboxylase subunit of acetyl-CoA carboxylase; α-CT, α-carboxyltransferase subunit of acetyl-CoA carboxylase; ACP, acyl carrier protein; MCMT, malonly-CoA ACP transferase; KAR, 3-ketoacyl-ACP reductase; HAD, 3-hydroxyacyl-ACP dyhydratase; ER, 2-enoyl-ACP reductase; FAB2/SAD, stearoyl-ACP desaturase; FatA, acyl-ACP thioesterase A; FatB, acyl-ACP thioesterase B; LACS, long-chain acyl-CoA synthase; FAH12, Δ12 oleic acid hydroxylase; FAD2, Δ12 oleic acid desaturase; FAD3, Δ15 (ω-3) linoleic acid desaturase; KCS3, 3-ketoacyl-CoA synthase 3; GPAT9, glycerol 3-phosphate acyltransferase 9 ; LPAT2, lysophosphatidic acid acyltransferase 2; PAPase: phosphatidic acid phosphatase; LPCAT, lysophosphatidylcholine acyltransferase 1 and 2; DGAT, diacylglycerol acyltransferase1 and 2; PDAT, phospholipid:diacylglycerol acyltransferase; G3P, glycerol-3-phosphate; LPA, lysophosphatidic acid; PA, phosphatidic acid; LPC, lysophosphatidylcholine; PC, phosphatidylcholine; DAG, diacylglycerol; TAG, triacylglycerol.
